Relations of Homo sapiens 3-oxo-Delta(5)-steroid in HumanCyc, through Pathway Commons
Pathway Commons derived these pairs by rule from the database's reactions. Any PMIDs belong to those reactions, and may not test the pair.

3-oxo-Delta(5)-steroid is produced from 3beta-hydroxy-Delta(5)-steroid.
3-oxo-Delta(5)-steroid is used to produce 3-oxo-Delta(4) steroid.